Pathway figure: PARP Inhibitors in Cancer Immunotherapy: Potential Friends to Immune Activating Molecules and Foes to Immune Checkpoints
Paper: Role of PARP Inhibitors in Cancer Immunotherapy: Potential Friends to Immune Activating Molecules and Foes to Immune Checkpoints. Ornella Franzese, et al. Cancers (Basel). 2022 Nov;14(22):5633. PMC9688455, F1
Possible Homo sapiens genes, matched automatically to the figure's text: CD86, CD80, ATR, ATM, CHEK1, CD4
Possible Mus musculus genes, matched automatically to the figure's text: Cd86, Cd80, ba, Atr, Atm, Chek1, Cd4

Caption: Recognized modifications induced by PARP inhibition in the TME. PARPi impair DNA repair which produces DNA fragments that are released in the cytoplasm, where they activate cGAS inducing STING pathway and the generation of a type I IFN inflammatory response. NF-kB is also activated, contributing to the production of inflammatory cytokines. DNA fragments can also be released extracellularly inducing paracrine GAS/STING response in DCs and increasing the expression of MHC molecules as well as antigen presentation. DDR response induces MHC expression in tumor cells, improving tumor-associated neo-antigen presentation induced by PARPi. PD-L1 expression is up-regulated via cGAS/STING, ATM/ATR pathway and GSK3 inactivation, potentially increasing the response to ICIs. PARPi induce NKG2D ligand expression, enhancing NK and CD8+ T cell anti-tumor cytotoxicity. See text for a more detailed explanation. “Created with BioRender.com.”
